Organism: Escherichia coli O104:H4 (strain 2009EL-2071)

Sub-pathway: D-glyceraldehyde 3-phosphate and beta-D-fructose 6-phosphate from D-ribose 5-phosphate and D-xylulose 5-phosphate (non-oxidative stage)
Step 2 of 3: Transaldolase, gene talB (O3O_03880), UniProt K0BE10, EC 2.2.1.2
  D-sedoheptulose 7-phosphate + D-glyceraldehyde 3-phosphate = D-erythrose 4-phosphate + beta-D-fructose 6-phosphate [RHEA:17053]
  Location: Cytoplasm
  Evidence for the pathway: by sequence model

Pathway: pentose phosphate pathway (carbohydrate degradation) in Escherichia coli O104:H4 (strain 2009EL-2071).
